pinitol biosynthesis I

Source: MetaCyc pathway diagram

Processes:
1. myo-inositol + SAM => SAH + D-ononitol + H+
   catalysed by: myo-inositol 4-O-methyltransferase
2. D-ononitol => D-pinitol

Identifier: PWY-6738
